Relations of Homo sapiens NAA40 in Comparative Toxicogenomics Database, through Pathway Commons
Pathway Commons computed the links between genes from records about chemicals. Many just mean that two genes share a chemical or a treatment in the cited papers.

NAA40 has its expression controlled by INS [PMID 28628672].
NAA40 has its state changed by OGA.
NAA40 is affected by 3-isobutyl-1-methyl-7H-xanthine [PMID 28628672]; Copper [PMID 20971185]; Resveratrol [PMID 23557933]; acrylamide [PMID 32763439]; aristolochic acid A [PMID 33212167]; benzo[a]pyrene [PMID 27901495]; bisphenol F [PMID 28628672]; cobalt dichloride [PMID 19320972]; cyclosporin A [PMID 25562108]; dexamethasone [PMID 28628672]; dicrotophos [PMID 28302478]; doxorubicin [PMID 29803840]; enzyme inhibitor [PMID 23301498]; indometacin [PMID 28628672]; ochratoxin A [PMID 19287073]; ribonucleotide; sodium arsenite [PMID 30528433]; valproic acid [PMID 23179753].